Compound: [Protein]-N(epsilon)-(carboxymethyl)lysine
KEGG compound C21011
Also called: CML-R

Properties
Formula: C9H14N3O3R2

Pathways
AGE-RAGE signaling pathway in diabetic complications (map04933)
Alzheimer disease (map05010)
Pathways of neurodegeneration - multiple diseases (map05022)
Diabetic cardiomyopathy (map05415)
Lipid and atherosclerosis (map05417)

Networks
Alzheimer disease (nt06460)
Pathways of neurodegeneration (nt06466)

Cross-references
PubChem: 273220340
